diisononyl phthalate (part 1 of 8)
Mus musculus, Comparative Toxicogenomics Database, MeSH C012125

Diisononyl phthalate results in increased expression of mRNA:
- Acly, Acta1, Actn3, Ak1, Art3, Asph, Atp1a2, Atp2a1, Casq1, Cfl2, Clip4, Cmya5, Cox8b, Cs, Des, Dnajc9, Eno3, Fabp3, Fasn, Fbxo40, Fhl1, Flnc, Fndc5, Hspb6, Hspb7, Jph2, Klhl41, Kpna3, Lmod2, Lynx1, Myh1, Mylpf, Myom1, NA, Neb, Nrap, Obscn, Orm2, Pfkm, Pgam2, Rbfox1, Rn7sk, Rtn2, Ryr1, Saa1, Saa2, Srl, Tcap, Tmem38a, Tnni2, Tnnt1, Tpm1, Tpm2, Trim72, Tulp4, Ube2c, Wfdc21 (PMID 33391822)
- Acaa1a, Dbi, Acsl1, Adig, Adipoq, Apoc3, Aqp7, Bscl2, Cd36, Cebpa, Cebpg, Cpt2, Fabp4, Fabp5, Ffar2, Lpl, Mrap, Nr1h3, Nr4a1, Pck1, Pex11a, Plac8, Plin1, Plin4, Rarres2, Rgs2, Rxrg, Scd1, Scp2, Slc2a4, Sorbs1, Steap4, Tmem120a, Tmem120b (PMID 31546122)
- Acaa2, Cops5, Idh3g, Ing5, Ttc32, Zfp960 (PMID 37810885)
- Cebpb, Pparg (PMID 29410257)
- Cga, Nr5a1 (PMID 37812459)
- Lyz1 (PMID 34453847)
- Ppara (PMID 37927243)

Diisononyl phthalate results in decreased expression of mRNA:
- Angpt2, Bmp2, Cebpb, Epas1, Gcm1, Gjb2, Hand2, Slc2a1, Slc2a3, Slc6a1, Slc6a4, Syna, Synb, Vegfa, Wnt4 (PMID 37482143)
- Acsm5, Cyp2c23, Cyp2c54, Dsg1c, Rdh16 (PMID 33391822)
- Acsl4, Inhbb, Pid1, Tnc (PMID 31546122)
- Mid1, Rab5a, Srrm1, Tnrc6b (PMID 37810885)
- Fasn, Gata2 (PMID 37927243)
- Lhb (PMID 37812459)

Diisononyl phthalate results in increased expression of protein:
- Ccl17, Ccl22, Ccr7, Cd80, Cd86, Cxcr4, Il4 (PMID 20064775)
- Ace, Agtr1a (PMID 30940551)
- Ddit4, Map1lc3b (PMID 37976928)
- Mki67, Muc2 (PMID 34453847)
- Fabp4 (PMID 31546122)

Diisononyl phthalate affects the expression of mRNA:
- Acaca, Elovl2, Elovl6, Fads2, Fas, Ppara, Ppard, Pparg, Scd1 (PMID 31577137)

Diisononyl phthalate results in decreased expression of protein:
- Fasn (PMID 37927243)
- Ifng (PMID 20064775)
- Nos3 (PMID 30940551)

Diisononyl phthalate affects the expression of protein:
- Ifng (PMID 20064775)

Diisononyl phthalate results in decreased expression of:
- Mir143 (PMID 37810885)

Diisononyl phthalate results in increased activity of protein:
- Pparg (PMID 31546122)

Interactions in context:
- A mutant form affects the susceptibility to diisononyl phthalate (PMID 29991372)
- A mutant form affects the susceptibility to [diisononyl phthalate co-treated with diisononyl phthalate] (PMID 29991372)
- [Diethylhexyl Phthalate co-treated with diisononyl phthalate co-treated with Dibutyl Phthalate] results in increased methylation of A promoter mutant form (PMID 29991372)
- [diethyl phthalate co-treated with Diethylhexyl Phthalate co-treated with diisononyl phthalate co-treated with Dibutyl Phthalate co-treated with diisobutyl phthalate co-treated with butylbenzyl phthalate] affects the expression of A mRNA (PMID 39150890)
- [diethyl phthalate co-treated with Diethylhexyl Phthalate co-treated with diisononyl phthalate co-treated with Dibutyl Phthalate co-treated with diisobutyl phthalate co-treated with butylbenzyl phthalate] affects the expression of ABCA1 mRNA (PMID 39150890)
- [diethyl phthalate co-treated with Diethylhexyl Phthalate co-treated with diisononyl phthalate co-treated with Dibutyl Phthalate co-treated with diisobutyl phthalate co-treated with butylbenzyl phthalate] affects the expression of ABCG1 mRNA (PMID 39150890)
- [bisphenol A co-treated with Diethylhexyl Phthalate co-treated with Dibutyl Phthalate co-treated with butylbenzyl phthalate co-treated with diethyl phthalate co-treated with di-n-octyl phthalate co-treated with diisodecyl phthalate co-treated with diisononyl phthalate] results in increased expression of ABCG5 mRNA (PMID 35739755)
- [diethyl phthalate co-treated with Diethylhexyl Phthalate co-treated with diisononyl phthalate co-treated with Dibutyl Phthalate co-treated with diisobutyl phthalate co-treated with butylbenzyl phthalate] affects the expression of ACAA2 mRNA (PMID 39150890)
- [bisphenol A co-treated with Diethylhexyl Phthalate co-treated with Dibutyl Phthalate co-treated with butylbenzyl phthalate co-treated with diethyl phthalate co-treated with di-n-octyl phthalate co-treated with diisodecyl phthalate co-treated with diisononyl phthalate] results in increased expression of ACACA mRNA (PMID 35739755)
- diisononyl phthalate promotes the reaction [Dexamethasone results in increased expression of ACE protein] (PMID 30940551)
- Enalapril inhibits the reaction [diisononyl phthalate promotes the reaction [Dexamethasone results in increased expression of ACE protein]] (PMID 30940551)
- [bisphenol A co-treated with Diethylhexyl Phthalate co-treated with Dibutyl Phthalate co-treated with butylbenzyl phthalate co-treated with diethyl phthalate co-treated with di-n-octyl phthalate co-treated with diisodecyl phthalate co-treated with diisononyl phthalate] results in increased expression of ACLY mRNA (PMID 35739755)
- [diisononyl phthalate co-treated with Diethylhexyl Phthalate] results in decreased methylation of ACLY gene (PMID 33391822)
- [diisononyl phthalate co-treated with Diethylhexyl Phthalate] results in increased expression of ACLY mRNA (PMID 33391822)
- [bisphenol A co-treated with Diethylhexyl Phthalate co-treated with Dibutyl Phthalate co-treated with butylbenzyl phthalate co-treated with diethyl phthalate co-treated with di-n-octyl phthalate co-treated with diisodecyl phthalate co-treated with diisononyl phthalate] results in decreased expression of ACOX1 mRNA (PMID 35739755)
- [diethyl phthalate co-treated with Diethylhexyl Phthalate co-treated with diisononyl phthalate co-treated with Dibutyl Phthalate co-treated with diisobutyl phthalate co-treated with butylbenzyl phthalate] affects the expression of ACSBG1 mRNA (PMID 39150890)
- [diethyl phthalate co-treated with Diethylhexyl Phthalate co-treated with diisononyl phthalate co-treated with Dibutyl Phthalate co-treated with diisobutyl phthalate co-treated with butylbenzyl phthalate] affects the expression of ACSF2 mRNA (PMID 39150890)
- [diethyl phthalate co-treated with Diethylhexyl Phthalate co-treated with diisononyl phthalate co-treated with Dibutyl Phthalate co-treated with diisobutyl phthalate co-treated with butylbenzyl phthalate] affects the expression of ACSS1 mRNA (PMID 39150890)
- [bisphenol A co-treated with Diethylhexyl Phthalate co-treated with Dibutyl Phthalate co-treated with butylbenzyl phthalate co-treated with diethyl phthalate co-treated with di-n-octyl phthalate co-treated with diisodecyl phthalate co-treated with diisononyl phthalate] results in increased expression of ACTA2 mRNA (PMID 35739755)
- [bisphenol A co-treated with Diethylhexyl Phthalate co-treated with Dibutyl Phthalate co-treated with butylbenzyl phthalate co-treated with diethyl phthalate co-treated with di-n-octyl phthalate co-treated with diisodecyl phthalate co-treated with diisononyl phthalate] results in increased expression of ACTA2 protein (PMID 35739755)
- [diethyl phthalate co-treated with Diethylhexyl Phthalate co-treated with Dibutyl Phthalate co-treated with diisononyl phthalate co-treated with diisobutyl phthalate co-treated with butylbenzyl phthalate] affects the reaction [CGA protein results in increased expression of ADAMTS1 mRNA] (PMID 33316053)
- [diethyl phthalate co-treated with Diethylhexyl Phthalate co-treated with Dibutyl Phthalate co-treated with diisononyl phthalate co-treated with diisobutyl phthalate co-treated with butylbenzyl phthalate] inhibits the reaction [CGA protein results in increased expression of ADAMTS1 mRNA] (PMID 33316053)
- [diethyl phthalate co-treated with Diethylhexyl Phthalate co-treated with diisononyl phthalate co-treated with Dibutyl Phthalate co-treated with diisobutyl phthalate co-treated with butylbenzyl phthalate] affects the expression of ADAMTS2 mRNA (PMID 39150890)
- [diethyl phthalate co-treated with Diethylhexyl Phthalate co-treated with diisononyl phthalate co-treated with Dibutyl Phthalate co-treated with diisobutyl phthalate co-treated with butylbenzyl phthalate] affects the expression of ADGRL1 mRNA (PMID 39150890)
- [diethyl phthalate co-treated with Dibutyl Phthalate co-treated with diisobutyl phthalate co-treated with Diethylhexyl Phthalate co-treated with butylbenzyl phthalate co-treated with diisononyl phthalate] results in increased expression of ADIPOQ mRNA (PMID 37021957)
- [diethyl phthalate co-treated with Diethylhexyl Phthalate co-treated with Dibutyl Phthalate co-treated with diisobutyl phthalate co-treated with diisononyl phthalate co-treated with butylbenzyl phthalate] results in decreased secretion of ADIPOQ protein (PMID 38954831)
- [diethyl phthalate co-treated with Dibutyl Phthalate co-treated with diisobutyl phthalate co-treated with Diethylhexyl Phthalate co-treated with butylbenzyl phthalate co-treated with diisononyl phthalate] results in decreased expression of ADRB3 mRNA (PMID 37021957)
- diisononyl phthalate promotes the reaction [Dexamethasone results in increased expression of AGTR1 protein] (PMID 30940551)
- Enalapril inhibits the reaction [diisononyl phthalate promotes the reaction [Dexamethasone results in increased expression of AGTR1 protein]] (PMID 30940551)
- [diethyl phthalate co-treated with Diethylhexyl Phthalate co-treated with diisononyl phthalate co-treated with Dibutyl Phthalate co-treated with diisobutyl phthalate co-treated with butylbenzyl phthalate] affects the expression of AKAP1 mRNA (PMID 39150890)
- [bisphenol A co-treated with Diethylhexyl Phthalate co-treated with Dibutyl Phthalate co-treated with butylbenzyl phthalate co-treated with diethyl phthalate co-treated with di-n-octyl phthalate co-treated with diisodecyl phthalate co-treated with diisononyl phthalate] results in increased phosphorylation of AKT1 protein (PMID 35739755)
- [bisphenol A co-treated with Diethylhexyl Phthalate co-treated with Dibutyl Phthalate co-treated with butylbenzyl phthalate co-treated with diethyl phthalate co-treated with di-n-octyl phthalate co-treated with diisodecyl phthalate co-treated with diisononyl phthalate] results in increased phosphorylation of AKT2 protein (PMID 35739755)
- [bisphenol A co-treated with Diethylhexyl Phthalate co-treated with Dibutyl Phthalate co-treated with butylbenzyl phthalate co-treated with diethyl phthalate co-treated with di-n-octyl phthalate co-treated with diisodecyl phthalate co-treated with diisononyl phthalate] results in increased phosphorylation of AKT3 protein (PMID 35739755)
- [diethyl phthalate co-treated with Diethylhexyl Phthalate co-treated with Dibutyl Phthalate co-treated with diisononyl phthalate co-treated with diisobutyl phthalate co-treated with butylbenzyl phthalate] results in increased expression of ALDH1A1 mRNA (PMID 30768133)
- [diethyl phthalate co-treated with Diethylhexyl Phthalate co-treated with diisononyl phthalate co-treated with Dibutyl Phthalate co-treated with diisobutyl phthalate co-treated with butylbenzyl phthalate] affects the expression of ALDH1A2 mRNA (PMID 39150890)
- [bisphenol A co-treated with Diethylhexyl Phthalate co-treated with Dibutyl Phthalate co-treated with butylbenzyl phthalate co-treated with diethyl phthalate co-treated with di-n-octyl phthalate co-treated with diisodecyl phthalate co-treated with diisononyl phthalate] results in increased expression of ALPL protein (PMID 35739755)
- [diethyl phthalate co-treated with Diethylhexyl Phthalate co-treated with diisononyl phthalate co-treated with Dibutyl Phthalate co-treated with diisobutyl phthalate co-treated with butylbenzyl phthalate] affects the expression of AMPD3 mRNA (PMID 39150890)
- [diethyl phthalate co-treated with Diethylhexyl Phthalate co-treated with Dibutyl Phthalate co-treated with diisobutyl phthalate co-treated with diisononyl phthalate co-treated with butylbenzyl phthalate] results in decreased secretion of ANGPT2 protein (PMID 38954831)
- [diethyl phthalate co-treated with Diethylhexyl Phthalate co-treated with Dibutyl Phthalate co-treated with diisobutyl phthalate co-treated with diisononyl phthalate co-treated with butylbenzyl phthalate] results in decreased secretion of ANGPTL3 protein (PMID 38954831)
- [diethyl phthalate co-treated with Diethylhexyl Phthalate co-treated with diisononyl phthalate co-treated with Dibutyl Phthalate co-treated with diisobutyl phthalate co-treated with butylbenzyl phthalate] results in increased expression of ANGPTL4 mRNA (PMID 39150890)
- [diethyl phthalate co-treated with Diethylhexyl Phthalate co-treated with diisononyl phthalate co-treated with Dibutyl Phthalate co-treated with diisobutyl phthalate co-treated with butylbenzyl phthalate] affects the expression of ANKRD50 mRNA (PMID 39150890)
- [diethyl phthalate co-treated with Diethylhexyl Phthalate co-treated with diisononyl phthalate co-treated with Dibutyl Phthalate co-treated with diisobutyl phthalate co-treated with butylbenzyl phthalate] affects the expression of ANPEP mRNA (PMID 39150890)
- [diethyl phthalate co-treated with Diethylhexyl Phthalate co-treated with diisononyl phthalate co-treated with Dibutyl Phthalate co-treated with diisobutyl phthalate co-treated with butylbenzyl phthalate] affects the expression of ANTXR1 mRNA (PMID 39150890)
- [bisphenol A co-treated with Diethylhexyl Phthalate co-treated with diethyl phthalate co-treated with diisononyl phthalate co-treated with di-n-octyl phthalate co-treated with Dibutyl Phthalate co-treated with butylbenzyl phthalate co-treated with diisodecyl phthalate] results in increased expression of APAF1 mRNA (PMID 37364641)
- [diethyl phthalate co-treated with Diethylhexyl Phthalate co-treated with diisononyl phthalate co-treated with Dibutyl Phthalate co-treated with diisobutyl phthalate co-treated with butylbenzyl phthalate] affects the expression of APC2 mRNA (PMID 39150890)
- [diethyl phthalate co-treated with Diethylhexyl Phthalate co-treated with diisononyl phthalate co-treated with Dibutyl Phthalate co-treated with diisobutyl phthalate co-treated with butylbenzyl phthalate] affects the expression of APLP1 mRNA (PMID 39150890)
- [diethyl phthalate co-treated with Diethylhexyl Phthalate co-treated with diisononyl phthalate co-treated with Dibutyl Phthalate co-treated with diisobutyl phthalate co-treated with butylbenzyl phthalate] affects the expression of APLP2 mRNA (PMID 39150890)
- [diethyl phthalate co-treated with Diethylhexyl Phthalate co-treated with diisononyl phthalate co-treated with Dibutyl Phthalate co-treated with diisobutyl phthalate co-treated with butylbenzyl phthalate] affects the expression of APOE mRNA (PMID 39150890)
- [diethyl phthalate co-treated with Diethylhexyl Phthalate co-treated with diisononyl phthalate co-treated with Dibutyl Phthalate co-treated with diisobutyl phthalate co-treated with butylbenzyl phthalate] affects the expression of AQP7 mRNA (PMID 39150890)
- [diethyl phthalate co-treated with Diethylhexyl Phthalate co-treated with diisononyl phthalate co-treated with Dibutyl Phthalate co-treated with diisobutyl phthalate co-treated with butylbenzyl phthalate] affects the expression of ARHGAP18 mRNA (PMID 39150890)
- [diethyl phthalate co-treated with Diethylhexyl Phthalate co-treated with diisononyl phthalate co-treated with Dibutyl Phthalate co-treated with diisobutyl phthalate co-treated with butylbenzyl phthalate] affects the expression of ARHGAP6 mRNA (PMID 39150890)
- [diethyl phthalate co-treated with Diethylhexyl Phthalate co-treated with diisononyl phthalate co-treated with Dibutyl Phthalate co-treated with diisobutyl phthalate co-treated with butylbenzyl phthalate] affects the expression of ARHGEF2 mRNA (PMID 39150890)
- [diethyl phthalate co-treated with Diethylhexyl Phthalate co-treated with diisononyl phthalate co-treated with Dibutyl Phthalate co-treated with diisobutyl phthalate co-treated with butylbenzyl phthalate] affects the expression of ARRDC3 mRNA (PMID 39150890)
- [diethyl phthalate co-treated with Diethylhexyl Phthalate co-treated with diisononyl phthalate co-treated with Dibutyl Phthalate co-treated with diisobutyl phthalate co-treated with butylbenzyl phthalate] affects the expression of ARRDC4 mRNA (PMID 39150890)
- [diethyl phthalate co-treated with Diethylhexyl Phthalate co-treated with diisononyl phthalate co-treated with Dibutyl Phthalate co-treated with diisobutyl phthalate co-treated with butylbenzyl phthalate] affects the expression of ARXES2 mRNA (PMID 39150890)
- [diethyl phthalate co-treated with Diethylhexyl Phthalate co-treated with diisononyl phthalate co-treated with Dibutyl Phthalate co-treated with diisobutyl phthalate co-treated with butylbenzyl phthalate] affects the expression of ATF3 mRNA (PMID 39150890)
- [bisphenol A co-treated with Diethylhexyl Phthalate co-treated with diethyl phthalate co-treated with diisononyl phthalate co-treated with di-n-octyl phthalate co-treated with Dibutyl Phthalate co-treated with butylbenzyl phthalate co-treated with diisodecyl phthalate] results in increased expression of ATF4 mRNA (PMID 37364641)
- [diethyl phthalate co-treated with Diethylhexyl Phthalate co-treated with diisononyl phthalate co-treated with Dibutyl Phthalate co-treated with diisobutyl phthalate co-treated with butylbenzyl phthalate] affects the expression of ATP10D mRNA (PMID 39150890)
- [diethyl phthalate co-treated with Diethylhexyl Phthalate co-treated with diisononyl phthalate co-treated with Dibutyl Phthalate co-treated with diisobutyl phthalate co-treated with butylbenzyl phthalate] affects the expression of B3GLCT mRNA (PMID 39150890)
- [diethyl phthalate co-treated with Dibutyl Phthalate co-treated with diisobutyl phthalate co-treated with Diethylhexyl Phthalate co-treated with butylbenzyl phthalate co-treated with diisononyl phthalate] results in decreased expression of BAD mRNA (PMID 39947446)
- [bisphenol A co-treated with Diethylhexyl Phthalate co-treated with diethyl phthalate co-treated with diisononyl phthalate co-treated with di-n-octyl phthalate co-treated with Dibutyl Phthalate co-treated with butylbenzyl phthalate co-treated with diisodecyl phthalate] results in increased expression of BAK1 mRNA (PMID 37364641)
- [bisphenol A co-treated with Diethylhexyl Phthalate co-treated with Dibutyl Phthalate co-treated with butylbenzyl phthalate co-treated with diethyl phthalate co-treated with di-n-octyl phthalate co-treated with diisodecyl phthalate co-treated with diisononyl phthalate] results in increased expression of BAX protein (PMID 35739755)
- [bisphenol A co-treated with Diethylhexyl Phthalate co-treated with diethyl phthalate co-treated with diisononyl phthalate co-treated with di-n-octyl phthalate co-treated with Dibutyl Phthalate co-treated with butylbenzyl phthalate co-treated with diisodecyl phthalate] results in increased expression of BAX protein (PMID 37364641)
- [diethyl phthalate co-treated with Dibutyl Phthalate co-treated with diisobutyl phthalate co-treated with Diethylhexyl Phthalate co-treated with butylbenzyl phthalate co-treated with diisononyl phthalate] results in increased expression of BAX mRNA (PMID 37021957)
- [diethyl phthalate co-treated with Diethylhexyl Phthalate co-treated with Dibutyl Phthalate co-treated with diisononyl phthalate co-treated with diisobutyl phthalate co-treated with butylbenzyl phthalate] results in decreased expression of BAX mRNA (PMID 28013214)
- [diethyl phthalate co-treated with Diethylhexyl Phthalate co-treated with diisononyl phthalate co-treated with Dibutyl Phthalate co-treated with diisobutyl phthalate co-treated with butylbenzyl phthalate] affects the expression of BCAM mRNA (PMID 39150890)
- [bisphenol A co-treated with Diethylhexyl Phthalate co-treated with Dibutyl Phthalate co-treated with butylbenzyl phthalate co-treated with diethyl phthalate co-treated with di-n-octyl phthalate co-treated with diisodecyl phthalate co-treated with diisononyl phthalate] results in decreased expression of BCL2 protein (PMID 35739755)
- [bisphenol A co-treated with Diethylhexyl Phthalate co-treated with diethyl phthalate co-treated with diisononyl phthalate co-treated with di-n-octyl phthalate co-treated with Dibutyl Phthalate co-treated with butylbenzyl phthalate co-treated with diisodecyl phthalate] results in decreased expression of BCL2 protein (PMID 37364641)
- [diethyl phthalate co-treated with Dibutyl Phthalate co-treated with diisobutyl phthalate co-treated with Diethylhexyl Phthalate co-treated with butylbenzyl phthalate co-treated with diisononyl phthalate] results in increased expression of BCL2 mRNA (PMID 37021957)
- [diethyl phthalate co-treated with Diethylhexyl Phthalate co-treated with Dibutyl Phthalate co-treated with diisononyl phthalate co-treated with diisobutyl phthalate co-treated with butylbenzyl phthalate] results in increased expression of BCL2 mRNA (PMID 28013214)
- [diethyl phthalate co-treated with Dibutyl Phthalate co-treated with diisobutyl phthalate co-treated with Diethylhexyl Phthalate co-treated with butylbenzyl phthalate co-treated with diisononyl phthalate] results in increased expression of BCL2L10 mRNA (PMID 37021957)
- [diethyl phthalate co-treated with Diethylhexyl Phthalate co-treated with diisononyl phthalate co-treated with Dibutyl Phthalate co-treated with diisobutyl phthalate co-treated with butylbenzyl phthalate] affects the expression of BCL6 mRNA (PMID 39150890)
- [diethyl phthalate co-treated with Diethylhexyl Phthalate co-treated with diisononyl phthalate co-treated with Dibutyl Phthalate co-treated with diisobutyl phthalate co-treated with butylbenzyl phthalate] affects the expression of BDNF mRNA (PMID 39150890)
- [diethyl phthalate co-treated with Diethylhexyl Phthalate co-treated with diisononyl phthalate co-treated with Dibutyl Phthalate co-treated with diisobutyl phthalate co-treated with butylbenzyl phthalate] affects the expression of BEX2 mRNA (PMID 39150890)
- [diethyl phthalate co-treated with Diethylhexyl Phthalate co-treated with diisononyl phthalate co-treated with Dibutyl Phthalate co-treated with diisobutyl phthalate co-treated with butylbenzyl phthalate] affects the expression of BHLHE40 mRNA (PMID 39150890)
- [diethyl phthalate co-treated with Diethylhexyl Phthalate co-treated with diisononyl phthalate co-treated with Dibutyl Phthalate co-treated with diisobutyl phthalate co-treated with butylbenzyl phthalate] affects the expression of BHLHE41 mRNA (PMID 39150890)
- [diethyl phthalate co-treated with Diethylhexyl Phthalate co-treated with diisononyl phthalate co-treated with Dibutyl Phthalate co-treated with diisobutyl phthalate co-treated with butylbenzyl phthalate] affects the expression of BHMT mRNA (PMID 39150890)
- [diethyl phthalate co-treated with Diethylhexyl Phthalate co-treated with diisononyl phthalate co-treated with Dibutyl Phthalate co-treated with diisobutyl phthalate co-treated with butylbenzyl phthalate] affects the expression of BID mRNA (PMID 39150890)
- [diethyl phthalate co-treated with Diethylhexyl Phthalate co-treated with diisononyl phthalate co-treated with Dibutyl Phthalate co-treated with diisobutyl phthalate co-treated with butylbenzyl phthalate] affects the expression of BNIP3 mRNA (PMID 39150890)
- [diethyl phthalate co-treated with Dibutyl Phthalate co-treated with diisobutyl phthalate co-treated with Diethylhexyl Phthalate co-treated with butylbenzyl phthalate co-treated with diisononyl phthalate] results in decreased expression of BOK mRNA (PMID 39947446)
- [diethyl phthalate co-treated with Diethylhexyl Phthalate co-treated with diisononyl phthalate co-treated with Dibutyl Phthalate co-treated with diisobutyl phthalate co-treated with butylbenzyl phthalate] affects the expression of BRSK1 mRNA (PMID 39150890)
- [diethyl phthalate co-treated with Diethylhexyl Phthalate co-treated with diisononyl phthalate co-treated with Dibutyl Phthalate co-treated with diisobutyl phthalate co-treated with butylbenzyl phthalate] affects the expression of BTG2 mRNA (PMID 39150890)
- [diethyl phthalate co-treated with Diethylhexyl Phthalate co-treated with diisononyl phthalate co-treated with Dibutyl Phthalate co-treated with diisobutyl phthalate co-treated with butylbenzyl phthalate] affects the expression of BZW1 mRNA (PMID 39150890)
- [diethyl phthalate co-treated with Diethylhexyl Phthalate co-treated with Dibutyl Phthalate co-treated with diisobutyl phthalate co-treated with diisononyl phthalate co-treated with butylbenzyl phthalate] affects the expression of and affects the secretion of C5 protein (PMID 38954831)
- [diethyl phthalate co-treated with Diethylhexyl Phthalate co-treated with diisononyl phthalate co-treated with Dibutyl Phthalate co-treated with diisobutyl phthalate co-treated with butylbenzyl phthalate] affects the expression of CAMKK1 mRNA (PMID 39150890)
- [diethyl phthalate co-treated with Diethylhexyl Phthalate co-treated with diisononyl phthalate co-treated with Dibutyl Phthalate co-treated with diisobutyl phthalate co-treated with butylbenzyl phthalate] affects the expression of CAND2 mRNA (PMID 39150890)
- [diethyl phthalate co-treated with Dibutyl Phthalate co-treated with diisobutyl phthalate co-treated with Diethylhexyl Phthalate co-treated with butylbenzyl phthalate co-treated with diisononyl phthalate] results in increased expression of CASP2 mRNA (PMID 37021957)
- [bisphenol A co-treated with Diethylhexyl Phthalate co-treated with Dibutyl Phthalate co-treated with butylbenzyl phthalate co-treated with diethyl phthalate co-treated with di-n-octyl phthalate co-treated with diisodecyl phthalate co-treated with diisononyl phthalate] results in increased expression of CASP3 protein (PMID 35739755)
- [diethyl phthalate co-treated with Dibutyl Phthalate co-treated with Diethylhexyl Phthalate co-treated with butylbenzyl phthalate co-treated with diisobutyl phthalate co-treated with diisononyl phthalate] results in decreased expression of CASP3 mRNA (PMID 37839492)
- [diethyl phthalate co-treated with Dibutyl Phthalate co-treated with diisobutyl phthalate co-treated with Diethylhexyl Phthalate co-treated with butylbenzyl phthalate co-treated with diisononyl phthalate] results in decreased expression of CASP3 mRNA (PMID 39947446)
- [bisphenol A co-treated with Diethylhexyl Phthalate co-treated with Dibutyl Phthalate co-treated with butylbenzyl phthalate co-treated with diethyl phthalate co-treated with di-n-octyl phthalate co-treated with diisodecyl phthalate co-treated with diisononyl phthalate] results in increased expression of CASP8 protein (PMID 35739755)
- [bisphenol A co-treated with Diethylhexyl Phthalate co-treated with diethyl phthalate co-treated with diisononyl phthalate co-treated with di-n-octyl phthalate co-treated with Dibutyl Phthalate co-treated with butylbenzyl phthalate co-treated with diisodecyl phthalate] results in increased expression of CASP8 protein (PMID 37364641)
